# SNRPE
Organism: Homo sapiens

Complexes listed under this subunit:
1. B-raf-MAP3K11 complex: SNRPE, MAP3K11 [Compleat; PMID 15258589]